MNXR168002: reaction in the MetaNetX namespace

Reaction: H(+) + 1,2-didecanoyl-sn-glycero-3-phosphate + choline = 1,2-didecanoyl-sn-glycero-3-phosphocholine + H2O
Mass and charge balanced.
Compounds:
- H(+) (MNXM1; mnx:PROTON), H, charge 1, SMILES [H+]
- 1,2-didecanoyl-sn-glycero-3-phosphate (MNXM66274; chebi:78227), C23H43O8P, charge -2, SMILES CCCCCCCCCC(=O)OC[C@H](COP(=O)([O-])[O-])OC(=O)CCCCCCCCC
- choline (MNXM90; chebi:15354), C5H14NO, charge 1, SMILES C[N+](C)(C)CCO
- 1,2-didecanoyl-sn-glycero-3-phosphocholine (MNXM69034; chebi:78226), C28H56NO8P, charge 0, SMILES CCCCCCCCCC(=O)OC[C@H](COP(=O)([O-])OCC[N+](C)(C)C)OC(=O)CCCCCCCCC
- H2O (WATER; mnx:WATER), H2O, charge 0, SMILES [H]O[H]

The same reaction in each source database:
- Rhea 41412: 1,2-didecanoyl-sn-glycero-3-phosphocholine + H2O = 1,2-didecanoyl-sn-glycero-3-phosphate + choline + H(+)
